SUN5: pathway-derived functional interactions
Reactome functional interaction network. Organism: Homo sapiens.

SUN5 is acted on by [expression control] FOXA1, FOXA2.